Activation of the canonical mTORC1 signaling by GPR155/LYCHOS in response to cholesterol influx (Human)
GO-CAM causal activity model. Organism: Homo sapiens.

Steps, upstream to downstream:
1. cholesterol binding, enabled by GPR155 [direct assay: PMID 36007018]
   occurs in: lysosomal membrane [PMID 36007018]
   part of: positive regulation of TORC1 signaling (part of cellular response to cholesterol) [PMID 36007018]
   removes input for (-) step 2 (KICSTOR complex protein-membrane adaptor activity) [direct assay: PMID 36007018]
2. protein-membrane adaptor activity, enabled by KICSTOR complex [direct assay: PMID 28199306]
   input: GATOR1 complex [PMID 28199306]
   occurs in: lysosomal membrane [PMID 28199306]
   part of: protein localization to lysosome (part of negative regulation of TORC1 signaling (part of cellular response to amino acid starvation)) [PMID 28199306]
   directly positively regulates (+) step 5 (NPRL2 GTPase activator activity) [direct assay: PMID 28199306]; step 3 (DEPDC5 small GTPase binding) [direct assay: PMID 28199306]
3. small GTPase binding, enabled by DEPDC5 [direct assay: PMID 35338845]
   input: RRAGA [PMID 35338845]; RRAGC [PMID 35338845]
   occurs in: lysosomal membrane [PMID 28199306]
   part of: negative regulation of TORC1 signaling (part of cellular response to amino acid starvation) [PMID 35338845]
   directly negatively regulates (-) step 4 (RRAGC GDP binding) [direct assay: PMID 35338845]
4. GDP binding, enabled by RRAGC [direct assay: PMID 31601708, PMID 31601764]
   occurs in: lysosomal membrane [PMID 31601708]
   part of: positive regulation of TORC1 signaling (part of cellular response to nutrient levels) [PMID 31601708]
   directly positively regulates (+) step 8 (RRAGA protein-membrane adaptor activity) [direct assay: PMID 31601708, PMID 31601764]; step 7 (RRAGC protein-membrane adaptor activity) [direct assay: PMID 31601708, PMID 31601764]
5. GTPase activator activity, enabled by NPRL2 [direct assay: PMID 30651352, PMID 35338845]
   input: RRAGA [PMID 30651352, PMID 35338845]
   occurs in: lysosomal membrane [PMID 28199306]
   part of: negative regulation of TORC1 signaling (part of cellular response to amino acid starvation) [PMID 30651352, PMID 35338845]
   directly negatively regulates (-) step 6 (RRAGA GTP binding) [direct assay: PMID 30651352, PMID 35338845]
6. GTP binding, enabled by RRAGA [direct assay: PMID 31601708, PMID 31601764]
   occurs in: lysosomal membrane [PMID 31601764]
   part of: positive regulation of TORC1 signaling (part of cellular response to nutrient levels) [PMID 31601708, PMID 31601764]
   directly positively regulates (+) step 8 (RRAGA protein-membrane adaptor activity) [direct assay: PMID 31601708, PMID 31601764]; step 7 (RRAGC protein-membrane adaptor activity) [direct assay: PMID 31601708, PMID 31601764]
7. protein-membrane adaptor activity, enabled by RRAGC [direct assay: PMID 31601708]
   input: TORC1 complex [PMID 31601708]
   occurs in: lysosomal membrane [PMID 31601708]
   part of: protein localization to lysosome (part of positive regulation of TORC1 signaling (part of cellular response to nutrient levels)) [PMID 31601708]
   directly positively regulates (+) step 9 (RHEB protein serine/threonine kinase activator activity) [direct assay: PMID 31601708]
8. protein-membrane adaptor activity, enabled by RRAGA [direct assay: PMID 31601708]
   input: TORC1 complex [PMID 31601708]
   occurs in: lysosomal membrane [PMID 31601708]
   part of: protein localization to lysosome (part of positive regulation of TORC1 signaling (part of cellular response to nutrient levels)) [PMID 31601708]
   directly positively regulates (+) step 9 (RHEB protein serine/threonine kinase activator activity) [direct assay: PMID 31601708]
9. protein serine/threonine kinase activator activity, enabled by RHEB [direct assay: PMID 15854902, PMID 29236692]
   input: MTOR [PMID 15854902, PMID 29236692]
   occurs in: lysosomal membrane [PMID 24529379]
   part of: positive regulation of TORC1 signaling (part of cellular response to nutrient levels) [PMID 29236692]
   directly positively regulates (+) step 14 (MTOR protein serine/threonine kinase activity) [direct assay: PMID 15854902, PMID 29236692]; step 10 (MTOR protein serine/threonine kinase activity) [direct assay: PMID 15854902, PMID 29236692]
10. protein serine/threonine kinase activity, enabled by MTOR [direct assay: PMID 12087098, PMID 29750193]
   input: RPS6KB2 [PMID 12087098, PMID 29750193]; RPS6KB1 [PMID 29750193]
   occurs in: lysosomal membrane [PMID 30956113]
   part of: TORC1 signaling (part of cellular response to nutrient levels) [PMID 12087098]
   directly positively regulates (+) step 12 (RPS6KB2 protein serine/threonine kinase activity) [direct assay: PMID 12087098, PMID 29750193]; step 11 (RPS6KB1 protein serine/threonine kinase activity) [direct assay: PMID 12087098, PMID 29750193]
11. protein serine/threonine kinase activity, enabled by RPS6KB1 [direct assay: PMID 1922062]
   input: RPS6 [PMID 1922062]
   part of: positive regulation of translational initiation [PMID 1922062]
   directly positively regulates (+) step 13 (RPS6 structural constituent of ribosome) [direct assay: PMID 1922062]
12. protein serine/threonine kinase activity, enabled by RPS6KB2 [direct assay: PMID 29750193]
   input: RPS6 [PMID 29750193]
   part of: positive regulation of translational initiation [PMID 29750193]
   directly positively regulates (+) step 13 (RPS6 structural constituent of ribosome) [direct assay: PMID 29750193]
13. structural constituent of ribosome, enabled by RPS6 [direct assay: PMID 34314702, PMID 8706699]
   occurs in: cytosolic ribosome [PMID 8706699]
   part of: cytoplasmic translation [PMID 34314702, PMID 8706699]
14. protein serine/threonine kinase activity, enabled by MTOR [direct assay: PMID 29750193]
   input: EIF4EBP1 [PMID 29750193]
   occurs in: lysosomal membrane [PMID 30956113]
   part of: positive regulation of translational initiation (part of TORC1 signaling (part of cellular response to nutrient levels)) [PMID 29750193]
   directly negatively regulates (-) step 15 (EIF4EBP1 translation repressor activity) [direct assay: PMID 29750193]
15. translation repressor activity, enabled by EIF4EBP1 [direct assay: PMID 22578813]
   input: EIF4E [PMID 22578813]
   part of: negative regulation of translational initiation [PMID 22578813]

Gene products: DEPDC5, EIF4E, EIF4EBP1, GPR155, MTOR, NPRL2, RHEB, RPS6, RPS6KB1, RPS6KB2, RRAGA, RRAGC